MNXR167027: reaction in the MetaNetX namespace

Reaction: N-(4-aminobenzoyl)-L-glutamate [side 1] = N-(4-aminobenzoyl)-L-glutamate [side 2]
Mass and charge balanced. Transport between compartments.
Compounds:
- N-(4-aminobenzoyl)-L-glutamate (MNXM7553; chebi:60903), C12H12N2O5, charge -2, SMILES NC1=CC=C(C(=O)N[C@@H](CCC(=O)[O-])C(=O)[O-])C=C1

The same reaction in each source database:
- Rhea 35043: N-(4-aminobenzoyl)-L-glutamate(in) = N-(4-aminobenzoyl)-L-glutamate(out)
